Curated chemical-gene interactions, Comparative Toxicogenomics Database
Organism: Sus scrofa

Effects on cell and tissue processes:
- the compound inhibits the reaction [Mustard Gas results in decreased cholinesterase activity], in Blood (PMID 33508307)
- the compound inhibits the reaction [VX-agent results in decreased cholinesterase activity], in Blood (PMID 33508307)

Compound: Fuller's Earth (MeSH C001262)
